fasudil
Mus musculus, Comparative Toxicogenomics Database, MeSH C049347

Fasudil results in decreased expression of mRNA:
- Acta2, Col1a1, Col3a1, Myh7, Nppa, Nppb (PMID 22465603)

Fasudil affects the expression of mRNA:
- Mmp8, Mmp9, Tnf, Vegfa (PMID 26120273)
- Timp1 (PMID 22465603)

Fasudil results in decreased expression of protein:
- Map3k7, Tgfb1 (PMID 22465603)

Fasudil affects the expression of protein:
- Hmox1 (PMID 26120273)

Interactions in context:
- 4-(4-fluorophenyl)-2-(4-hydroxyphenyl)-5-(4-pyridyl)imidazole inhibits the reaction [[[Dexamethasone co-treated with beta-glycerophosphoric acid co-treated with Ascorbic Acid] co-treated with fasudil] results in increased expression of BGLAP mRNA] (PMID 31935364)
- 4-(4-fluorophenyl)-2-(4-hydroxyphenyl)-5-(4-pyridyl)imidazole inhibits the reaction [[[Dexamethasone co-treated with beta-glycerophosphoric acid co-treated with Ascorbic Acid] co-treated with fasudil] results in increased expression of BGLAP protein] (PMID 31935364)
- [[Dexamethasone co-treated with beta-glycerophosphoric acid co-treated with Ascorbic Acid] co-treated with fasudil] results in increased expression of BGLAP mRNA (PMID 31935364)
- [[Dexamethasone co-treated with beta-glycerophosphoric acid co-treated with Ascorbic Acid] co-treated with fasudil] results in increased expression of BGLAP protein (PMID 31935364)
- fasudil inhibits the reaction [Acetaminophen results in increased expression of CCL2 protein] (PMID 34078832)
- 4-(4-fluorophenyl)-2-(4-hydroxyphenyl)-5-(4-pyridyl)imidazole inhibits the reaction [[[Dexamethasone co-treated with beta-glycerophosphoric acid co-treated with Ascorbic Acid] co-treated with fasudil] results in increased expression of COL1A1 mRNA] (PMID 31935364)
- [[Dexamethasone co-treated with beta-glycerophosphoric acid co-treated with Ascorbic Acid] co-treated with fasudil] results in increased expression of COL1A1 mRNA (PMID 31935364)
- fasudil inhibits the reaction [Oxygen deficiency results in increased expression of HIF1A protein] (PMID 30831131)
- fasudil inhibits the reaction [Acetaminophen results in increased expression of IL1B protein] (PMID 34078832)
- fasudil inhibits the reaction [lipopolysaccharide, Escherichia coli O111 B4 results in increased expression of IL1B protein] (PMID 30924981)
- fasudil inhibits the reaction [Acetaminophen results in increased expression of IL6 protein] (PMID 34078832)
- fasudil inhibits the reaction [lipopolysaccharide, Escherichia coli O111 B4 results in increased expression of IL6 protein] (PMID 30924981)
- fasudil inhibits the reaction [lipopolysaccharide, Escherichia coli O111 B4 results in increased activity of MPO protein] (PMID 30924981)
- fasudil inhibits the reaction [lipopolysaccharide, Escherichia coli O111 B4 results in increased phosphorylation of NFKBIA protein] (PMID 30924981)
- fasudil inhibits the reaction [lipopolysaccharide, Escherichia coli O111 B4 results in increased phosphorylation of RELA protein] (PMID 30924981)
- fasudil inhibits the reaction [lipopolysaccharide, Escherichia coli O111 B4 results in increased expression of RHO mRNA] (PMID 30924981)
- fasudil inhibits the reaction [lipopolysaccharide, Escherichia coli O111 B4 results in increased expression of RHO protein] (PMID 30924981)
- fasudil inhibits the reaction [Acetaminophen results in increased expression of RHOA protein] (PMID 34078832)
- fasudil inhibits the reaction [Acetaminophen results in increased expression of ROCK1 protein] (PMID 34078832)
- fasudil inhibits the reaction [lipopolysaccharide, Escherichia coli O111 B4 results in increased expression of ROCK1 mRNA] (PMID 30924981)
- fasudil inhibits the reaction [lipopolysaccharide, Escherichia coli O111 B4 results in increased expression of ROCK1 protein] (PMID 30924981)
- fasudil inhibits the reaction [Acetaminophen results in increased expression of ROCK2 protein] (PMID 34078832)
- fasudil inhibits the reaction [lipopolysaccharide, Escherichia coli O111 B4 results in increased expression of ROCK2 mRNA] (PMID 30924981)
- fasudil inhibits the reaction [lipopolysaccharide, Escherichia coli O111 B4 results in increased expression of ROCK2 protein] (PMID 30924981)
- 4-(4-fluorophenyl)-2-(4-hydroxyphenyl)-5-(4-pyridyl)imidazole inhibits the reaction [[[Dexamethasone co-treated with beta-glycerophosphoric acid co-treated with Ascorbic Acid] co-treated with fasudil] results in increased expression of RUNX2 mRNA] (PMID 31935364)
- 4-(4-fluorophenyl)-2-(4-hydroxyphenyl)-5-(4-pyridyl)imidazole inhibits the reaction [[[Dexamethasone co-treated with beta-glycerophosphoric acid co-treated with Ascorbic Acid] co-treated with fasudil] results in increased expression of RUNX2 protein] (PMID 31935364)
- [[Dexamethasone co-treated with beta-glycerophosphoric acid co-treated with Ascorbic Acid] co-treated with fasudil] results in increased expression of RUNX2 mRNA (PMID 31935364)
- [[Dexamethasone co-treated with beta-glycerophosphoric acid co-treated with Ascorbic Acid] co-treated with fasudil] results in increased expression of RUNX2 protein (PMID 31935364)
- fasudil inhibits the reaction [Acetaminophen results in increased expression of TNF protein] (PMID 34078832)
- fasudil inhibits the reaction [lipopolysaccharide, Escherichia coli O111 B4 results in increased expression of TNF protein] (PMID 30924981)
- fasudil inhibits the reaction [Oxygen deficiency results in increased expression of TRPC1 protein] (PMID 30831131)
- fasudil inhibits the reaction [Oxygen deficiency results in increased expression of TRPC6 protein] (PMID 30831131)

Effects on cell and tissue processes:
- fasudil affects the reaction [Sodium Hydroxide results in increased blood vessel development], in Cornea (PMID 26120273)
- fasudil inhibits the reaction [Oxygen deficiency results in increased blood vessel remodeling], in Lung, Pulmonary Artery (PMID 30831131)
- fasudil inhibits the reaction [Oxygen deficiency results in increased calcium ion import], in Pulmonary Artery (PMID 30831131)
- fasudil results in increased callus formation, in Tibia (PMID 31935364)
- fasudil inhibits the reaction [Acetaminophen results in increased glutathione metabolic process], in Liver (PMID 34078832)
- fasudil inhibits the reaction [[Acetaminophen results in increased glutathione metabolic process] which results in decreased abundance of Glutathione], in Liver (PMID 34078832)
- fasudil inhibits the reaction [[Acetaminophen results in increased negative regulation of transferase activity] which results in decreased glutathione transferase activity], in Liver (PMID 34078832)
- fasudil inhibits the reaction [lipopolysaccharide, Escherichia coli O111 B4 results in increased inflammatory response], in Lung (PMID 30924981)
- fasudil inhibits the reaction [[lipopolysaccharide, Escherichia coli O111 B4 results in increased lipid catabolic process] which results in increased abundance of Malondialdehyde], in Lung (PMID 30924981)
- fasudil inhibits the reaction [Acetaminophen results in increased lipid oxidation], in Liver (PMID 34078832)
- fasudil inhibits the reaction [[Acetaminophen results in increased lipid oxidation] which results in increased abundance of Malondialdehyde], in Liver (PMID 34078832)
- fasudil inhibits the reaction [[1-oleoyl-2-acetylglycerol co-treated with Oxygen deficiency] results in increased muscle contraction], in Pulmonary Artery (PMID 30831131)
- fasudil inhibits the reaction [[cyclopiazonic acid co-treated with Oxygen deficiency] results in increased muscle contraction], in Pulmonary Artery (PMID 30831131)
- fasudil inhibits the reaction [Acetaminophen results in increased negative regulation of glutathione peroxidase activity], in Liver (PMID 34078832)
- fasudil inhibits the reaction [Acetaminophen results in increased negative regulation of superoxide dismutase activity], in Liver (PMID 34078832)
- fasudil inhibits the reaction [Acetaminophen results in increased negative regulation of transferase activity], in Liver (PMID 34078832)
- fasudil inhibits the reaction [lipopolysaccharide, Escherichia coli O111 B4 results in increased neutrophil migration], in Lung (PMID 30924981)
- fasudil results in increased ossification, in Tibia (PMID 31935364)
- 4-(4-fluorophenyl)-2-(4-hydroxyphenyl)-5-(4-pyridyl)imidazole inhibits the reaction [[[Dexamethasone co-treated with beta-glycerophosphoric acid co-treated with Ascorbic Acid] co-treated with fasudil] results in increased positive regulation of alkaline phosphatase activity], in Bone Marrow, Mesenchymal Stem Cells, Cells, Cultured (PMID 31935364)
- [[Dexamethasone co-treated with beta-glycerophosphoric acid co-treated with Ascorbic Acid] co-treated with fasudil] results in increased positive regulation of alkaline phosphatase activity, in Bone Marrow, Mesenchymal Stem Cells, Cells, Cultured (PMID 31935364)
- 4-(4-fluorophenyl)-2-(4-hydroxyphenyl)-5-(4-pyridyl)imidazole inhibits the reaction [[[Dexamethasone co-treated with beta-glycerophosphoric acid co-treated with Ascorbic Acid] co-treated with fasudil] results in increased positive regulation of biomineral tissue development], in Bone Marrow, Mesenchymal Stem Cells, Cells, Cultured (PMID 31935364)
- [[Dexamethasone co-treated with beta-glycerophosphoric acid co-treated with Ascorbic Acid] co-treated with fasudil] results in increased positive regulation of biomineral tissue development, in Bone Marrow, Mesenchymal Stem Cells, Cells, Cultured (PMID 31935364)
- 4-(4-fluorophenyl)-2-(4-hydroxyphenyl)-5-(4-pyridyl)imidazole inhibits the reaction [[[Dexamethasone co-treated with beta-glycerophosphoric acid co-treated with Ascorbic Acid] co-treated with fasudil] results in increased positive regulation of collagen biosynthetic process], in Bone Marrow, Mesenchymal Stem Cells, Cells, Cultured (PMID 31935364)
- [[Dexamethasone co-treated with beta-glycerophosphoric acid co-treated with Ascorbic Acid] co-treated with fasudil] results in increased positive regulation of collagen biosynthetic process, in Bone Marrow, Mesenchymal Stem Cells, Cells, Cultured (PMID 31935364)
- fasudil inhibits the reaction [Acetaminophen results in increased positive regulation of macrophage chemotaxis], in Liver (PMID 34078832)
- 4-(4-fluorophenyl)-2-(4-hydroxyphenyl)-5-(4-pyridyl)imidazole inhibits the reaction [[[Dexamethasone co-treated with beta-glycerophosphoric acid co-treated with Ascorbic Acid] co-treated with fasudil] results in increased positive regulation of p38MAPK cascade], in Bone Marrow, Mesenchymal Stem Cells, Cells, Cultured (PMID 31935364)
- [[Dexamethasone co-treated with beta-glycerophosphoric acid co-treated with Ascorbic Acid] co-treated with fasudil] results in increased positive regulation of p38MAPK cascade, in Bone Marrow, Mesenchymal Stem Cells, Cells, Cultured (PMID 31935364)
- fasudil inhibits the reaction [Sodium Hydroxide results in increased reactive oxygen species biosynthetic process], in Corneal Stroma (PMID 26120273)
- fasudil inhibits the reaction [Sodium Hydroxide results in increased reactive oxygen species biosynthetic process], in Epithelium, Corneal (PMID 26120273)
- fasudil inhibits the reaction [lipopolysaccharide, Escherichia coli O111 B4 results in decreased superoxide dismutase activity], in Lung (PMID 30924981)
- fasudil inhibits the reaction [Sodium Hydroxide results in increased wound healing involved in inflammatory response], in Cornea (PMID 26120273)
